# Transient cells
Organism: Homo sapiens
Source: PanglaoDB, cell type

Members (23):
- ACO2, CDC42BPB, CLCNKB, COL18A1, CTNNB1, ENPP5, GCLC, HEPACAM2, INSRR, ITGAV, OGDH, PARM1, PIP4K2C, Q8CI85, RHBG, SEC23B, SLC26A4, SLC43A2, SMPD1, ST14, SYT7, TMEM117, TMEM50B